SynGO synapse annotation of Grid2
GO-CAM causal activity model. Organism: Rattus norvegicus.
Rationale: Fig.7: "Cbln1 and Cbln2 serve as a presynaptic organizer in hippocampal neurons" "Immunocytochemical analyses showed that HEK293 cells expressing GluD2 but not those expressing GluD2ΔNTD accumulated synaptophysin-positive presynaptic terminals of hippocampal neurons only when recombinant HA-Cbln1 protein was added to the culture medium (Fig. 7A).". Experimental description: "Mixed cerebellar cultures were prepared from embryonic day 17 to day-of-birth ICR or cbln1-null mice as previously described (Matsuda et al., 2009)." p. 1448 20/11/2017 Pim - Overexpressed protein is of rat species: "Rat cDNA encoding GluD2 was a gift from Dr J. Boulter ...."
Gene products: Grid2

Annotated activities:
1. activity of Grid2 [PMID 21410790]
   part of: regulation of presynapse assembly (occurs in glutamatergic synapse (part of hippocampal formation)) [PMID 21410790]